Kinetic measurements of one enzymatic reaction
Saccharomyces cerevisiae: asparaginase (EC 3.5.1.1).
  forward direction; pH 7, 25 °C; Km(D-Asparagine) 0.00025 to 0.0003 M, Vmax 0.001 mol s^-1 g^-1
  forward direction; rate law Michaelis-Menten; pH 7, 35 °C; Vmax 0.00107 mol s^-1 g^-1, concentration(D-Asparagine) 0 to 0.002 M, Km(D-Asparagine) 0.00035 M
Saccharomyces cerevisiae: asparaginase (EC 3.5.1.1), ASP3-1 (P0CZ17). Source: Characterization of two forms of asparaginase in Saccharomyces cerevisiae (PMID 342521).
  forward direction; rate law Michaelis-Menten; pH 7, 25 °C; Km(D-Asparagine) 0.00025 to 0.0003 M, Vmax 0.001 mol s^-1 g^-1
Saccharomyces cerevisiae: asparaginase (EC 3.5.1.1), ASP1 (P38986). Source: Characterization of two forms of asparaginase in Saccharomyces cerevisiae (PMID 342521).
  forward direction
  values for wildtype ASP2, pH 7.0, 35.0 °C: Km(D-Asparagine) 0.00035 M
  values for wildtype ASP2, pH 7.0, 25.0 °C: Km(D-Asparagine) 0.00025 M

Reaction: H2O + D-Asparagine <-> NH3 + D-Aspartate (SABIO-RK)